Data on one enzyme class from the literature (BRENDA) (part 1 of 2)
Reaction: D-mannitol + NADP+ = D-fructose + NADPH + H+
Natural substrates and products in Agaricus bisporus: D-mannitol + NADP+ <=> D-fructose + NADPH + H+ [Stoop 1998, Morton 1985, Ruffner 1978, Sassoon 2001]; D-fructose + NADPH <=> D-mannitol + NADP+ [Morton 1985, Ruffner 1978, Horer 2001, Sassoon 2001]; D-mannitol + NADP+ -> D-fructose + NADPH + H+ [Hammond 1977]; D-mannitol + NADP+ <=> D-fructose + NADPH + H+ (mannitol serves as storage carbon, plays a critical role in growth, fruit body development, osmoregulation and salt tolerance) [Horer 2001]
Substrates and products in Agaricus bisporus: L-sorbitol + NADP+ -> L-sorbose + NADPH (7.7% of the activity compared to D-mannitol) [Morton 1985]; D-arabinitol + NADP+ -> D-xylulose + NADPH + H+ (3% of the activity compared to D-mannitol) [Ruffner 1978]; D-sorbitol + NADP+ -> D-sorbose + NADPH + H+ (21% of the activity compared to D-mannitol) [Ruffner 1978]; L-arabinitol + NADP+ -> L-xylulose + NADPH + H+ (2% of the activity compared to D-mannitol) [Ruffner 1978]; perseitol + NADP+ -> ? + NADPH (6% of the activity compared to D-mannitol) [Ruffner 1978]
Cofactors in Agaricus bisporus: NADP+ (specific for NADP+) [Stoop 1998, Ruffner 1978, Hammond 1977, Horer 2001, Sassoon 2001]; NADP+ (cannot be replaced by NAD+) [Morton 1985]; NADPH (cannot be replaced by NADH) [Morton 1985, Ruffner 1978]; NADPH [Horer 2001, Sassoon 2001]
Metals and ions in Agaricus bisporus: Ba2+ (37% activation at 5 mM only in D-mannitol oxidation) [Ruffner 1978]; Ca2+ (52% activation at 5 mM up to 140% at 10 mM only in D-mannitol oxidation) [Ruffner 1978]; Mg2+ (36% activation at 5 mM only in D-mannitol oxidation) [Ruffner 1978]; Mn2+ (15% activation at 5 mM only in D-mannitol oxidation) [Ruffner 1978]
Inhibitors (-) in Agaricus bisporus: NADP+ (D-fructose reduction, NADP+/NADPH ratio of 38 necessary for 50% inhibition) [Morton 1985]; NADPH (D-mannitol oxidation, NADPH/NADP+ ratio of 0.1 necessary for 50% inhibition) [Morton 1985]; NADP+ (inhibition of fructose reduction, NADP+/NADPH ratio of 4:1 necessary for half maximal activity) [Ruffner 1978]; NADPH (inhibition of D-mannitol oxidation, NADP+/NADPH ratio of 0.25 necessary for half maximal activity) [Ruffner 1978]
KM in Agaricus bisporus: 0.036 mM for NADP+ (pH 7.0) [Morton 1985]; 0.0385 mM for NADPH (pH 7.0) [Morton 1985]; 0.082 mM for NADP+ (pH 10.25) [Morton 1985]; 16.2 mM for D-mannitol (pH 10.25 and pH 7.0) [Morton 1985]; 1200 mM for D-fructose (at pH 7.0) [Morton 1985]; 0.00525 mM for NADPH [Ruffner 1978]; 34 mM for D-mannitol [Ruffner 1978]; 190 mM for D-fructose [Ruffner 1978]
Specific activity in Agaricus bisporus: 194.4 µmol/min/mg [Morton 1985]; 148.6 µmol/min/mg [Ruffner 1978]
Source tissue in Agaricus bisporus: fruit body (stage 2, highest activity in salt stressed fruit bodies) [Stoop 1998]; mycelium [Stoop 1998, Hammond 1977]; fruit body [Morton 1985, Horer 2001, Sassoon 2001]; sporocarp [Ruffner 1978]; sporophore [Hammond 1977]
Subunits in Agaricus bisporus: x * 29000, SDS-PAGE [Stoop 1998]; tetramer (4 * 29500, SDS-PAGE) [Morton 1985]; tetramer (data from X-ray structure) [Horer 2001]; tetramer (crystallization data, residues Ser149, Tyr169, Lys173 form a catalytic triad) [Horer 2001]; tetramer (4 * 28000, electrospray mass spectroscopy) [Sassoon 2001]
Molecular weight in Agaricus bisporus: 29000 Da (x * 29000, SDS-PAGE) [Stoop 1998]; 29500 Da (4 * 29500, SDS-PAGE) [Morton 1985]; 115000-130000 Da (gel filtration, rate zonal ultracentrifugation) [Morton 1985]; 40000 Da (gel filtration) [Ruffner 1978]; 28000 Da (4 * 28000, electrospray mass spectroscopy) [Sassoon 2001]; 112000 Da (dynamic light scattering) [Sassoon 2001]
pH optimum in Agaricus bisporus: 7 (D-fructose reduction) [Morton 1985]; 10.25 (D-mannitol oxidation) [Morton 1985]; 7.9-8.1 (D-fructose reduction) [Ruffner 1978]; 8.7-8.8 (D-mannitol oxidation) [Ruffner 1978]
Temperature optimum in Agaricus bisporus: 47 °C [Ruffner 1978]
Storage in Agaricus bisporus: -80°C, 50 mM MOPS, pH 7.5, 1 mM DTT, 50 mM NaCl, several weeks [Stoop 1998]; -20°C, 10 mM Tris-HCl, pH 7.5, 10 mM 2-mercaptoethanol, 0.05 mM PMSF, 50%, v/v, glycerol, 1 month [Morton 1985]
Crystal structure in Agaricus bisporus: binary complex with NADP+ [Horer 2001]; binary complex with NADP+ at 1.5 A resolution, catalytic triad is assigned to Ser149, Tyr169 and Lys173 [Horer 2001]; 1.8-2.8 A resolution [Sassoon 2001]
Cloning in Agaricus bisporus: expression in Pichia pastoris, gene cloning in Escherichia coli [Stoop 1998]; expression in Escherichia coli [Horer 2001]
Purification in Agaricus bisporus: to homogeneity, chromatography techniques [Stoop 1998, Morton 1985]; to homogeneity, affinity chromatography [Ruffner 1978]
Application in Agaricus bisporus: synthesis (commercial mannitol production as alternatives to less efficient chemical reduction of fructose) [Horer 2001]
Reaction and mechanism in Starmerella magnoliae: D-mannitol + NADP+ = D-fructose + NADPH + H+ (sequential ordered bi-bi mechanism) [Lee 2003a]
Natural substrates and products in Starmerella magnoliae: D-mannitol + NADP+ <=> D-fructose + NADPH + H+ [Lee 2007]
Substrates and products in Starmerella magnoliae: arabinose + NADPH + H+ <=> arabinitol + NADP+ [Lee 2003a]; D-fructose + NADPH <=> D-mannitol + NADP+ [Lee 2003a, Lee 2003b]; D-mannitol + NAD+ <=> D-fructose + NADH + H+ [Lee 2003a]; D-mannitol + NADP+ <=> D-fructose + NADPH + H+ (less than 3% the rate of fructose reduction) [Lee 2003a]; D-mannose + NADPH + H+ <=> D-mannitol + NADP+ [Lee 2003a]; specific for transfer of 4-pro-S hydrogen of NADPH [Lee 2003a]; ribose + NADPH + H+ <=> ribitol + NADP+ [Lee 2003a]; xylose + NADPH + H+ <=> xylitol + NADP+ [Lee 2003a]; D-mannitol + NADP+ <=> D-fructose + NADPH + H+ [Lee 2003b]
Cofactors in Starmerella magnoliae: NADP+ [Lee 2003b, Lee 2007]; NADPH [Lee 2003b, Lee 2007]
Metals and ions in Starmerella magnoliae: no stimulation by: MgCl2, MnCl2, ZnCl2, NiCl2, CoCl2, FeCl2 [Lee 2003a]; Cu2+ (increases the intracellular activity of mannitol dehydrogenase 1.6fold) [Lee 2007]; Ca2+ reduces the intracellular mannitol concetration by 30% probably by altering the permeability of cells for mannito [Lee 2007]
Inhibitors (-) in Starmerella magnoliae: 2-mercaptoethanol (0.5 mM, complete inhibition) [Lee 2003a]; Cu2+ [Lee 2003a]; D-mannitol [Lee 2003a, Lee 2003b]; dithiothreitol (0.5 mM, complete inhibition) [Lee 2003a]; glutathione (0.5 mM, complete inhibition) [Lee 2003a]; L-cysteine (0.5 mM, complete inhibition) [Lee 2003a]; NADP+ [Lee 2003a]; ethanol [Lee 2003b]
Ki in Starmerella magnoliae: 0.0011 mM for Cu2+ (pH 7.5, 37°C) [Lee 2003a]; 0.18 mM for NADP+ (cosubstrate fructose, pH 7.5, 37°C) [Lee 2003a]; 0.21 mM for NADP+ (cosubstrate NADPH, pH 7.5, 37°C) [Lee 2003a]; 188 mM for mannitol (pH 7.5, 37°C) [Lee 2003a]; 183 mM for D-mannitol (pH 7.5, 37°C) [Lee 2003b]
KM in Starmerella magnoliae: 0.0578 mM for NADPH (pH 7.5, 37°C) [Lee 2003a]; 0.612 mM for NADH (pH 7.5, 37°C) [Lee 2003a]; 28 mM for D-fructose (pH 7.5, 37°C) [Lee 2003a]; 212 mM for ribose (pH 7.5, 37°C) [Lee 2003a]; 352 mM for D-mannose (pH 7.5, 37°C) [Lee 2003a]; 385 mM for arabinose (pH 7.5, 37°C) [Lee 2003a]; 402 mM for xylose (pH 7.5, 37°C) [Lee 2003a]; 680 mM for D-mannitol (pH 7.5, 37°C) [Lee 2003a]
Specific activity in Starmerella magnoliae: 3.1 µmol/min/mg (substrate D-fructose + NADH, pH 7.5, 37°C) [Lee 2003a]; 3.2 µmol/min/mg (substrate arabinose, pH 7.5, 37°C) [Lee 2003a]; 5.1 µmol/min/mg (substrate xylose, pH 7.5, 37°C) [Lee 2003a]; 5.2 µmol/min/mg (substrate ribose, pH 7.5, 37°C) [Lee 2003a]; 6.1 µmol/min/mg (substrate D-mannose, pH 7.5, 37°C) [Lee 2003a]; 9.1 µmol/min/mg (substrate D-mannitol, pH 7.5, 37°C) [Lee 2003a]; 315 µmol/min/mg (substrate D-fructose + NADPH, pH 7.5, 37°C) [Lee 2003a]; 0.5-0.9 µmol/min/mg (crude enzyme extract, optimization of culture conditions, overview) [Lee 2007]
Source tissue in Starmerella magnoliae: optimization of culture conditions, overview, supplementation with CaCl2 x 2 H2O at 50 mg/l or CuSO4+ x 5 H2O at 10 mg/l improves mannitol production by Candida magnoliae by 14.5 and 18.6% to 25 and 32 g/l, respectively [Lee 2007]
Subunits in Starmerella magnoliae: tetramer (4 * 35000, SDS-PAGE) [Lee 2003a]; monomer (1 * 36400, SDS-PAGE) [Lee 2003b]
Molecular weight in Starmerella magnoliae: 35000 Da (4 * 35000, SDS-PAGE) [Lee 2003a]; 142000 Da (gel filtration) [Lee 2003a]; 36400 Da (PAGE) [Lee 2003b]
pH optimum in Starmerella magnoliae: 7.5 (reduction of fructose) [Lee 2003a]; 10 (oxidation of fructose) [Lee 2003a]; 7.8 (assay at) [Lee 2007]
Temperature optimum in Starmerella magnoliae: 37 °C (reduction of fructose) [Lee 2003a]; 40 °C (oxidation ofr fructose) [Lee 2003a]; 37 °C (reduction of D-fructose) [Lee 2003b]; 40 °C (oxidation of D-fructose) [Lee 2003b]
Application in Starmerella magnoliae: biotechnology (optimization of culture conditions for production of mannitol, best conditions give 213 g/l mannitol from 250 g/l fructose) [Lee 2003b]; synthesis (the enzyme of strain strain HH-01, KCCM-10252, is useful in production of D-mannitol) [Lee 2007]
Natural substrates and products in Gluconobacter oxydans: D-fructose + NADPH -> D-mannitol + NADP+ [Adachi 1999]; D-mannitol + NADP+ <=> D-fructose + NADPH + H+ [Adachi 1999]; D-mannitol + NADP+ -> D-fructose + NADPH + H+ [Sasajima 1968, Zahid 2016]
Substrates and products in Gluconobacter oxydans: L-sorbitol + NADP+ <=> L-sorbose + NADPH (4% of the activity compared to D-mannitol) [Adachi 1999]; D-arabitol + NADP+ -> ? [Zahid 2016]; D-sorbitol + NADP+ -> ? [Zahid 2016]; glycerol + NADP+ -> ? [Zahid 2016]; the enzyme is able to reduce D-fructose, L-sorbose, and 5-keto D-gluconate in the presence of NADPH as an electron donor [Zahid 2016]
Cofactors in Gluconobacter oxydans: NADP+ (specific for NADP+) [Adachi 1999, Sasajima 1968]; NADPH [Adachi 1999]; NADP+ (dependent on) [Zahid 2016]
KM in Gluconobacter oxydans: 0.019 mM for NADPH [Adachi 1999]; 0.025 mM for NADP+ [Adachi 1999]; 10 mM for D-mannitol [Adachi 1999]; 12 mM for D-fructose [Adachi 1999]; 0.0256 mM for NADP+ (at pH 10.0, temperature not specified in the publication) [Zahid 2016]
kcat/KM in Gluconobacter oxydans: 0.078 mM-1 s-1 for D-mannitol (at pH 10.0, temperature not specified in the publication) [Zahid 2016]; 0.66 mM-1 s-1 for D-mannitol (at pH 7.0, temperature not specified in the publication) [Zahid 2016]; 0.89 mM-1 s-1 for D-sorbitol (at pH 10.0, temperature not specified in the publication) [Zahid 2016]
Specific activity in Gluconobacter oxydans: 235 µmol/min/mg [Adachi 1999]
Function in Gluconobacter oxydans: physiological function (the enzyme is crucial for cell survival under osmotic stress) [Zahid 2016]
Source tissue in Gluconobacter oxydans: cell culture [Adachi 1999]
Subunits in Gluconobacter oxydans: monomer (1 * 50000, SDS-PAGE) [Adachi 1999]; homodimer (2 * 54600, calculated from amino acid sequence) [Zahid 2016]; homodimer (2 * 54900, SDS-PAGE) [Zahid 2016]
Molecular weight in Gluconobacter oxydans: 50000 Da (gel filtration) [Adachi 1999]; 54600 Da [Zahid 2016]; 54900 Da [Zahid 2016]; 100000 Da (gel filtration) [Zahid 2016]
pH optimum in Gluconobacter oxydans: 6-8 (reduction of D-fructose) [Adachi 1999]; 9-10 (oxidation of D-mannitol) [Adachi 1999]; 10 [Zahid 2016]
pH stability in Gluconobacter oxydans: 3.5-9.5 (stable within) [Adachi 1999]
Thermal stability in Gluconobacter oxydans: 50 °C (stable over 30 min) [Adachi 1999]; 53 °C (20-50% retaining activity after 20 min) [Adachi 1999]
Crystal structure in Gluconobacter oxydans: ammonium sulfate precipitation [Adachi 1999]
Cloning in Gluconobacter oxydans: expressed in Escherichia coli DH5-alpha cells [Zahid 2016]
Purification in Gluconobacter oxydans: to crystalline state, chromatography techniques, crystallization [Adachi 1999]; partial [Sasajima 1968]
Application in Gluconobacter oxydans: analysis (determination of D-fructose in the presence of other sugars) [Adachi 1999]
Reaction and mechanism in Tuber borchii: D-mannitol + NADP+ = D-fructose + NADPH + H+ (sequential ordered bi bi mechanism) [Ceccaroli 2007]
Natural substrates and products in Tuber borchii: D-mannitol + NADP+ <=> D-fructose + NADPH + H+ (enzyme regulation mode, overview) [Ceccaroli 2007]
Substrates and products in Tuber borchii: D-mannitol + NADP+ <=> D-fructose + NADPH + H+ [Ceccaroli 2007]; the enzyme has a high preference only for D-fructose and D-mannitol, while D-mannose, D-arabinose, D-ribose, D-glucose, D-galactose, D-xylose, D-sorbose and D-sorbitol show only poor activity [Ceccaroli 2007]
Cofactors in Tuber borchii: NADP+ (strictly dependent on NADP(H), no activity with NAD(H)) [Ceccaroli 2007]; NADPH (strictly dependent on NADP(H), no activity with NAD(H)) [Ceccaroli 2007]
Metals and ions in Tuber borchii: Zn2+ (two zinc atoms per subunit) [Ceccaroli 2007]
Activators (+) in Tuber borchii: EDTA (activates 5% at 5 mM, reduction reaction) [Ceccaroli 2007]; the enzyme shows a carbon responsive transcriptional pattern and is up-regulated when mycelia are transferred to a culture medium containing D-mannitol or D-fructose, overview [Ceccaroli 2007]
Inhibitors (-) in Tuber borchii: 1,10-phenanthroline (inhibits 96% at 4 mM, reduction reaction) [Ceccaroli 2007]; 2-mercaptoethanol (inhibits 38% at 25 mM, reduction reaction) [Ceccaroli 2007]; Ca2+ (inhibits 21% at 1 mM, reduction reaction) [Ceccaroli 2007]; Cu2+ (inhibits 81% at 0.005 mM, reduction reaction) [Ceccaroli 2007]; D-fructose (inhibition patterns, overview) [Ceccaroli 2007]; D-mannitol (inhibition patterns, overview) [Ceccaroli 2007]; DTT (inhibits 89% at 0.5 mM, reduction reaction) [Ceccaroli 2007]; Mg2+ (inhibits 19% at 1 mM, reduction reaction) [Ceccaroli 2007]; Mn2+ (inhibits 43% at 1 mM, reduction reaction) [Ceccaroli 2007]; no inhibition by GSH, Fe2+, and EDTA [Ceccaroli 2007]; NADP+ (inhibition patterns, overview) [Ceccaroli 2007]; NADPH (inhibition patterns, overview) [Ceccaroli 2007]; Zn2+ (inhibits 76% at 0.01 mM, reduction reaction) [Ceccaroli 2007]
Ki in Tuber borchii: substrate/product inhibition patterns, overview [Ceccaroli 2007]
KM in Tuber borchii: Michaelis-Menten kinetics, overview [Ceccaroli 2007]; 0.066 mM for NADP+ (oxidation reaction, pH 9.0, 37°C) [Ceccaroli 2007]; 0.1 mM for NADPH (reduction reaction, pH 7.5, 37°C) [Ceccaroli 2007]; 47 mM for D-fructose (reduction reaction, pH 7.5, 37°C) [Ceccaroli 2007]; 600 mM for D-mannitol (oxidation reaction, pH 9.0, 37°C) [Ceccaroli 2007]
Specific activity in Tuber borchii: 350 µmol/min/mg (purified native enzyme) [Ceccaroli 2007]
Source tissue in Tuber borchii: the fruitbody growing on Pinus pinea roots [Ceccaroli 2007]; mycelium [Ceccaroli 2007]
Subunits in Tuber borchii: tetramer (4 * 38000, SDS-PAGE, peptide mapping) [Ceccaroli 2007]
Molecular weight in Tuber borchii: 38000 Da (4 * 38000, SDS-PAGE, peptide mapping) [Ceccaroli 2007]; 163000 Da (gel filtration) [Ceccaroli 2007]
pH optimum in Tuber borchii: 7.5-8 (reduction reaction) [Ceccaroli 2007]; 9 (oxidation reaction) [Ceccaroli 2007]
Temperature optimum in Tuber borchii: 37-40 °C (both reaction directions) [Ceccaroli 2007]
pI in Tuber borchii: 5.8 (2D-PAGE) [Ceccaroli 2007]
Cloning in Tuber borchii: DNA and amino acid sequence determination and analysis, the enzyme shows a carbon responsive transcriptional pattern and is up-regulated when mycelia are transferred to a culture medium containing D-mannitol or D-fructose, quantitative expression and phylogenetic analysis [Ceccaroli 2007]
Purification in Tuber borchii: native enzyme from mycelia 368fold by anion exchange chromatography, ultrafiltration, and 2',5'-ADP affinity chromatography [Ceccaroli 2007]
Natural substrates and products in Cladosporium herbarum: D-mannitol + NADP+ <=> D-fructose + NADPH + H+ [Simon-Nobbe 2006]; the enzyme is the major allergen in the organism causing allergic reaction e.g. in humans [Simon-Nobbe 2006]
Substrates and products in Cladosporium herbarum: D-fructose + NADPH + H+ <=> D-mannitol + NADP+ [Simon-Nobbe 2006]
Cofactors in Cladosporium herbarum: NADP+ [Simon-Nobbe 2006]; NADPH [Simon-Nobbe 2006]
KM in Cladosporium herbarum: 0.053 mM for NADP+ (pH 7.5, 22°C) [Simon-Nobbe 2006]; 0.053 mM for NADPH (plusminus 0.01 mM, pH 7.5, room temperature) [Simon-Nobbe 2006]; 0.067 mM for NADPH (pH 7.5, 22°C) [Simon-Nobbe 2006]; 0.067 mM for NADP+ (plusminus 0.007 mM, pH 7.5, room temperature) [Simon-Nobbe 2006]; 33 mM for D-mannitol (plusminus 5 mM, pH 7.5, room temperature) [Simon-Nobbe 2006]; 117 mM for D-fructose (plusminus 20 mM, pH 7.5, room temperature) [Simon-Nobbe 2006]; 230 mM for D-mannitol (pH 7.5, 22°C) [Simon-Nobbe 2006]; 1170 mM for D-fructose (pH 7.5, 22°C) [Simon-Nobbe 2006]
Specific activity in Cladosporium herbarum: allergenic potential on human skin, overview [Simon-Nobbe 2006]; 277 µmol/min/mg (purified native enzyme) [Simon-Nobbe 2006]
Localisation in Cladosporium herbarum: cytoplasm [Nuess 2010]
Subunits in Cladosporium herbarum: dimer (MtDH co-exists as monomer, dimer, and tetramer in solution as detected in Blue native PAGE) [Nuess 2010]; monomer (MtDH co-exists as monomer, dimer, and tetramer in solution as detected in Blue native PAGE) [Nuess 2010]; tetramer (MtDH co-exists as monomer, dimer, and tetramer in solution as detected in Blue native PAGE. Tetramer is rather unstable and easily dissociates and reassociates) [Nuess 2010]
Molecular weight in Cladosporium herbarum: 28320 Da [Simon-Nobbe 2006]; 28500 Da (monomer, blue native gel electrophoresis) [Nuess 2010]; 114000 Da (tetramer, blue native gel electrophoresis) [Nuess 2010]
pH optimum in Cladosporium herbarum: 7.5 (assay at, forward reaction) [Simon-Nobbe 2006]
Temperature optimum in Cladosporium herbarum: 22 °C (assay at room temperature, forward reaction) [Simon-Nobbe 2006]
pI in Cladosporium herbarum: 5.8 [Simon-Nobbe 2006]
Crystal structure in Cladosporium herbarum: crystal structures of Cladosporium herbarum MtDH in two different conformations is determined [Nuess 2010]
Cloning in Cladosporium herbarum: expressed in E. coli [Simon-Nobbe 2006]; gene MtDH, DNA and amino acid sequence determination and analysis, expression of His6-tagged enzyme in Escherichia coli strain BL21(DE3) [Simon-Nobbe 2006]
Purification in Cladosporium herbarum: native enzyme 13.4fold by ammonium sulfate fractionation, hydrophobic interaction chromatography, and anion exchange chromatography [Simon-Nobbe 2006]; purified by standard chromatographic methods [Simon-Nobbe 2006]
Natural substrates and products in Limosilactobacillus reuteri: D-mannitol + NAD(P)+ <=> D-fructose + NAD(P)H + H+ [Sasaki 2005]
Substrates and products in Limosilactobacillus reuteri: D-mannitol + NAD+ -> D-fructose + NADH + H+ [Sasaki 2005]
Cofactors in Limosilactobacillus reuteri: NAD(P)+ (NADP+ is the preferred cofactor in the forward reaction) [Sasaki 2005]; NAD(P)H (NADPH is the preferred cofactor in the reverse reaction) [Sasaki 2005]
Metals and ions in Limosilactobacillus reuteri: Zn2+ (content determination at 20°C, 0.87 mol Zn2+ per subunit) [Sasaki 2005]
Inhibitors (-) in Limosilactobacillus reuteri: EDTA (93% inhibition at 10 mM within 20 min, reversible by Zn2+ which restores 66% of control activity at 20 mM) [Sasaki 2005]
KM in Limosilactobacillus reuteri: 0.04 mM for NADPH (pH 5.4, 37°C, recombinant enzyme) [Sasaki 2005]; 0.24 mM for NADH (pH 5.4, 37°C, recombinant enzyme) [Sasaki 2005]; 0.35 mM for NADP+ (pH 6.2, 37°C, recombinant enzyme) [Sasaki 2005]; 9 mM for NAD+ (pH 6.2, 37°C, recombinant enzyme) [Sasaki 2005]; 34 mM for D-fructose (pH 5.4, 37°C, recombinant enzyme) [Sasaki 2005]; 54 mM for D-mannitol (pH 6.2, 37°C, recombinant enzyme) [Sasaki 2005]
Specific activity in Limosilactobacillus reuteri: 0.61 µmol/min/mg (crude recombinant Escherichia coli cell extract) [Sasaki 2005]; 124.6 µmol/min/mg (purified recombinant enzyme) [Sasaki 2005]
Function in Limosilactobacillus reuteri: metabolism (the enzyme is responsible for the fructose conversion into mannitol) [Ortiz 2017]
Expression in Limosilactobacillus reuteri: up-regulated (the enzyme is highest during the log cell growth phase. A direct correlation between the maximum MDH enzyme activity and a high level of mdh transcript expression during the log-phase of cells grown in a fructose-containing chemically defined medium is detected. 128fold increase in expression in presence of fructose after 8 h) [Ortiz 2017]
Subunits in Limosilactobacillus reuteri: dimer (2 * 40000, recombinant enzyme, SDS-PAGE, 2 * 37279, recombinant His6-tagged enzyme, mass spectrometry) [Sasaki 2005]
Molecular weight in Limosilactobacillus reuteri: 37279 Da (2 * 40000, recombinant enzyme, SDS-PAGE, 2 * 37279, recombinant His6-tagged enzyme, mass spectrometry) [Sasaki 2005]; 40000 Da (2 * 40000, recombinant enzyme, SDS-PAGE, 2 * 37279, recombinant His6-tagged enzyme, mass spectrometry) [Sasaki 2005]; 75000 Da (recombinant enzyme, gel filtration) [Sasaki 2005]
pH optimum in Limosilactobacillus reuteri: 5.4 (reverse reaction, recombinant enzyme) [Sasaki 2005]; 6.2 (forward reaction, recombinant enzyme) [Sasaki 2005]
pH range in Limosilactobacillus reuteri: 5-7 (reverse reaction, 81% of maximal activity at pH 5.0, 22% at pH 7.0, 72% at pH 5.6, and 60% at pH 7.4) [Sasaki 2005]
Temperature optimum in Limosilactobacillus reuteri: 37 °C (recombinant enzyme) [Sasaki 2005]
Thermal stability in Limosilactobacillus reuteri: 50 °C (purified recombinant enzyme, 5 min, complete inactivation) [Sasaki 2005]
Cloning in Limosilactobacillus reuteri: gene mdh, DNA and amino acid sequence determination and compiational amnipulation, expression of C-terminally His6-tagged enzyme in Escherichia coli strain BL21(DE3) [Sasaki 2005]
Purification in Limosilactobacillus reuteri: recombinant His6-tagged enzyme from Escherichia coli strain BL21(DE3) by nickel affinity chromatography and ultratfiltration [Sasaki 2005]
Natural substrates and products in Aspergillus parasiticus: D-mannitol + NADP+ -> D-fructose + NADPH + H+ (substrate must have a primary hydroxyl group at C1, an R hydroxyl at C2, an R hydroxyl at C3, an R hydroxyl at C4 and either an R or S or primary hydroxyl at C5) [Niehaus 1982]
Substrates and products in Aspergillus parasiticus: 1-deoxy-6-methyl-D-glucitol + NADP+ -> 1-deoxy-6-methyl-D-glucose + NADPH (poorer substrate than D-glucitol) [Niehaus 1982]; 1-deoxy-6-methyl-D-mannitol + NADP+ -> 1-deoxy-6-methyl-D-fructose + NADPH (poorer substrate than D-mannitol) [Niehaus 1982]; 1-deoxy-D-glucitol + NADP+ -> 1-deoxy-D-glucose + NADPH (poorer substrate than glucitol) [Niehaus 1982]; 1-deoxy-D-mannitol + NADP+ -> 1-deoxy-D-fructose + NADPH (poorer substrate than D-mannitol) [Niehaus 1982]; D-arabinitol + NADP+ -> D-xylulose + NADPH + H+ (substrate must have a primary hydroxyl group at C1, an R hydroxyl at C2, an R hydroxyl at C3, an R hydroxyl at C4 and either an R or S or primary hydroxyl at C5) [Niehaus 1982]; D-glucitol + NADP+ <=> D-glucose + NADPH + H+ [Niehaus 1982]; D-mannitol + 3-acetylpyridine adenine dinucleotide phosphate -> D-fructose + 3-acetylpyridine adenine dinucleotide phosphate(H) (7.5% of the activity compared to NADP+) [Niehaus 1982]; D-mannitol + NAD+ -> D-fructose + NADH + H+ (less than 0.05% of the activity compared to NADP+) [Niehaus 1982]; D-mannitol + thio-NADP+ -> D-fructose + thio-NADPH (30% of the activity compared to NADP+) [Niehaus 1982]; D-sorbitol + NADP+ -> D-sorbose + NADPH + H+ [Niehaus 1982]; L-sorbitol + NADP+ <=> L-sorbose + NADPH (substrate must have a primary hydroxyl group at C1, an R hydroxyl at C2, an R hydroxyl at C3, an R hydroxyl at C4 and either an R or S or primary hydroxyl at C5) [Niehaus 1982]
Cofactors in Aspergillus parasiticus: NADP+ (specific for NADP+) [Niehaus 1982]
Inhibitors (-) in Aspergillus parasiticus: Cd2+ (more potent inhibitor than Zn2+, reversible) [Niehaus 1982]; Cu2+ (inactivation) [Niehaus 1982]; KCl (half Vmax/Km at less than 0.1 M due to general ionic strength effect) [Niehaus 1982]; KNO3 (half Vmax/Km at less than 0.1 M due to general ionic strength effect) [Niehaus 1982]; NaCl (half Vmax/Km at less than 0.1 M due to general ionic strength effect) [Niehaus 1982]; NADP+ (Ki: 0.014 mM) [Niehaus 1982]; Zn2+ (reversible inhibition) [Niehaus 1982]
KM in Aspergillus parasiticus: 0.015 mM for NADP+ [Niehaus 1982]; 100 mM for D-mannitol [Niehaus 1982]; 190 mM for D-arabinitol [Niehaus 1982]; 560 mM for D-glucitol [Niehaus 1982]
Specific activity in Aspergillus parasiticus: 130 µmol/min/mg [Niehaus 1982]
Source tissue in Aspergillus parasiticus: mycelium [Niehaus 1982]
Subunits in Aspergillus parasiticus: tetramer (4 * 32000, SDS-PAGE) [Niehaus 1982]
Molecular weight in Aspergillus parasiticus: 32000 Da (4 * 32000, SDS-PAGE) [Niehaus 1982]; 140000 Da (gel filtration) [Niehaus 1982]
pH range in Aspergillus parasiticus: 6-9.5 (95% of its maximal activity for 5 min) [Niehaus 1982]
Purification in Aspergillus parasiticus: to homogeneity, chromatography techniques, affinity chromatography [Niehaus 1982]

Enzyme: EC 1.1.1.138: mannitol 2-dehydrogenase (NADP+).
Class: Oxidoreductases > Acting on the CH-OH group of donors > With NAD+ or NADP+ as acceptor
Synonyms: Cla h 8, Cla h 8 allergen, D-mannitol 2-dehydrogenase, D-mannitol dehydrogenase, D-mannitol dehydrogenase, NADP-dependent, Gox1432, LRMDH, LXR1, MAD1p, mannitol 2-dehydrogenase, Mannitol 2-dehydrogenase [NADP+], mannitol dehydrogenase, mannitol dehydrogenase (NADP+), mannitol dehydrogenase (nicotinamide dinucleotide phosphate), mannitol dehydrogenase 1, MDH, More, MtDH, NADP+-dependent mannitol dehydrogenase, NADP-dependent mannitol dehydrogenase, NADP-dependent MtDH, NADP-mannitol dehydrogenase, PIG8p, PSLDR, TbMDH
KEGG pathways: Fructose and mannose metabolism; Pentose and glucuronate interconversions
MetaCyc pathways: D-arabinose degradation V; D-xylose degradation II
Protein in Agaricus bisporus: studied in [Stoop 1998, Morton 1985, Ruffner 1978, Hammond 1977, Horer 2001, Sassoon 2001]
Names used in Agaricus bisporus: NADP-mannitol dehydrogenase [Stoop 1998]; MtDH [Horer 2001, Sassoon 2001]
Protein in Starmerella magnoliae: studied in [Lee 2003a, Lee 2003b, Lee 2007]
Protein in Gluconobacter oxydans: studied in [Adachi 1999, Zahid 2016]; Acetobacter melanogenus [Sasajima 1968]
Names used in Gluconobacter oxydans: D-mannitol dehydrogenase, NADP-dependent [Adachi 1999]; Gox1432 [Zahid 2016]; NADP+-dependent mannitol dehydrogenase [Zahid 2016]
Protein in Tuber borchii: mtd1 (Q1ACW3) (plant symbiotic ascomycete fungus, strain MYA-1019) [Ceccaroli 2007]
Names used in Tuber borchii: D-mannitol 2-dehydrogenase [Ceccaroli 2007]; D-mannitol dehydrogenase [Ceccaroli 2007]; the enzyme defines a subfamily within the polyol-specific medium chain dehydrogenases [Ceccaroli 2007]; TbMDH [Ceccaroli 2007]
Protein in Cladosporium herbarum: P0C0Y5 (P0C0Y5: i.e. Davidiella tassiana, strain 280202) [Simon-Nobbe 2006]; P0C0Y5 [Nuess 2010]
Names used in Cladosporium herbarum: Cla h 8 [Simon-Nobbe 2006]; Cla h 8 allergen [Simon-Nobbe 2006]; MtDH [Simon-Nobbe 2006, Nuess 2010]; NADP-dependent mannitol dehydrogenase [Simon-Nobbe 2006, Nuess 2010]; NADP-dependent MtDH [Simon-Nobbe 2006]
Protein in Limosilactobacillus reuteri: strain ATCC 53608, gene mdh [Sasaki 2005]; Lreu_1860 (A5VMM4) [Ortiz 2017]
Names used in Limosilactobacillus reuteri: LRMDH [Sasaki 2005]; mannitol dehydrogenase [Sasaki 2005]; MDH [Sasaki 2005, Ortiz 2017]; mannitol 2-dehydrogenase [Ortiz 2017]
Protein in Aspergillus parasiticus: studied in [Niehaus 1982]

References:
[Stoop 1998] Stoop, J.M.H.; Mooibroek, H. Cloning and characterization of NADP-dependent dehydrogenase cDNA from the button mushroom, Agaricus bisporus, and its expression in response to NaCl stress (1998), Appl. Environ. Microbiol., 64, 4689-4696.
[Adachi 1999] Adachi, O.; Toyama, H.; Matsushita, K. Crystalline NADP-dependent D-mannitol dehydrogenase from Gluconobacter suboxydans (1999), Biosci. Biotechnol. Biochem., 63, 402-407.
[Morton 1985] Morton, N.; Dickerson, A.G.; Hammond, J.B.W. Mannitol metabolism in Agaricus bisporus: Purification and properties of mannitol dehydrogenase (1985), J. Gen. Microbiol., 131, 2885-2890.
[Niehaus 1982] Niehaus, W.G.; Dilts, R.P. Purification and characterization of mannitol dehydrogenase from Aspergillus parasiticus (1982), J. Bacteriol., 151, 243-250.
[Ruffner 1978] Ruffner, H.P.; Rast, D.; Tobler, H.; Karesch, H. Purification and properties of mannitol dehydrogenase from Agaricus bisporus sporocarps (1978), Phytochemistry, 17, 865-868.
[Sasajima 1968] Sasajima, K.; Isono, M. Polyol dehydrogenases in the soluble fraction of Acetobacter melanogenum (1968), Agric. Biol. Chem., 32, 161-169.
[Hammond 1977] Hammond, J.B.W. Carbohydrate metabolism in Agaricus bisporus: Oxidative pathways in mycelium and sporophore (1977), J. Gen. Microbiol., 102, 245-248.
[Horer 2001] Horer, S.; Stoop, J.; Mooibroek, H.; Baumann, U.; Sassoon, J. The crystallographic structure of the mannitol 2-dehydrogenase NADP+ binary complex from Agaricus bisporus (2001), J. Biol. Chem., 276, 27555-27561.
[Sassoon 2001] Sassoon, J.; Horer, S.; Stoop, J.; Mooibroek, H.; Baumann, U. Crystallization and preliminary crystallographic analysis of mannitol dehydrogenase (MtDH) from the common mushroom Agaricus bisporus (2001), Acta Crystallogr. Sect. D, 57, 711-713.
[Lee 2003a] Lee, J.K.; Koo, B.S.; Kim, S.Y.; Hyun, H.H. Purification and characterization of a novel mannitol dehydrogenase from a newly isolated strain of Candida magnoliae (2003), Appl. Environ. Microbiol., 69, 4438-4447.
[Lee 2003b] Lee, J.K.; Song, J.Y.; Kim, S.Y. Controlling substrate concentration in fed-batch Candida magnoliae culture increases mannitol production (2003), Biotechnol. Prog., 19, 768-775.
[Sasaki 2005] Sasaki, Y.; Laivenieks, M.; Zeikus, J.G. Lactobacillus reuteri ATCC 53608 mdh gene cloning and recombinant mannitol dehydrogenase characterization (2005), Appl. Microbiol. Biotechnol., 68, 36-41.
[Simon-Nobbe 2006] Simon-Nobbe, B.; Denk, U.; Schneider, P.B.; Radauer, C.; Teige, M.; Crameri, R.; Hawranek, T.; Lang, R.; Richter, K.; Schmid-Grendelmeier, P.; Nobbe, S.; Hartl, A.; Breitenbach, M. NADP-dependent mannitol dehydrogenase, a major allergen of Cladosporium herbarum (2006), J. Biol. Chem., 281, 16354-16360.
[Lee 2007] Lee, J.; Oh, D.; Song, H.; Kim, I. Ca2+ and Cu2+ supplementation increases mannitol production by Candida magnoliae (2007), Biotechnol. Lett., 29, 291-294.
[Ceccaroli 2007] Ceccaroli, P.; Saltarelli, R.; Guescini, M.; Polidori, E.; Buffalini, M.; Menotta, M.; Pierleoni, R.; Barbieri, E.; Stocchi, V. Identification and characterization of the Tuber borchii D-mannitol dehydrogenase which defines a new subfamily within the polyol-specific medium chain dehydrogenases (2007), Fungal Genet. Biol., 44, 965-978.
[Nuess 2010] Nuess, D.; Goettig, P.; Magler, I.; Denk, U.; Breitenbach, M.; Schneider, P.B.; Brandstetter, H.; Simon-Nobbe, B. Crystal structure of the NADP-dependent mannitol dehydrogenase from Cladosporium herbarum: Implications for oligomerisation and catalysis (2010), Biochimie, 92, 985-993.
[Zahid 2016] Zahid, N.; Deppenmeier, U. Role of mannitol dehydrogenases in osmoprotection of Gluconobacter oxydans (2016), Appl. Microbiol. Biotechnol., 100, 9967-9978.
[Ortiz 2017] Ortiz, M.E.; Bleckwedel, J.; Fadda, S.; Picariello, G.; Hebert, E.M.; Raya, R.R.; Mozzi, F. Global analysis of mannitol 2-dehydrogenase in Lactobacillus reuteri CRL 1101 during mannitol production through enzymatic, genetic and proteomic approaches (2017), PLoS ONE, 12, e0169441 .